PTP1B-Cdk3 Signaling Axis Promotes Cell Cycle Progression of Human Glioblastoma Cells through an Rb-E2F Dependent Pathway
A PTP1B-Cdk3 Signaling Axis Promotes Cell Cycle Progression of Human Glioblastoma Cells through an Rb-E2F Dependent Pathway. Olga Villamar-Cruz, et al. Mol Cell Biol. 2023;43(12):631-649. PMC10761042, F8

Proposed model for PTP1B regulation of cell cycle. PTP1B dephosphorylates and activates Cdk3, which in turn phosphorylates Rb, favoring its dissociation from E2F and promoting the expression of genes needed for the progression to S phase.

Candidate Homo sapiens genes, from OCR of the figure and alias matching: CDK3, CCNE1, CDK1
